Wfdc1 (MGI:MGI:1915116)
Organism: Mus musculus
Type: Gene Ontology causal activity model

Annotated activities:
- Wfdc1 acts causally upstream of or within negative regulation of wound healing [mutant phenotype: PMID 25219356]
- Wfdc1 acts causally upstream of or within negative regulation of inflammatory response [mutant phenotype: PMID 25219356]
- Wfdc1 has no recorded molecular function [no data found: GO_REF:0000015]